Reaction: norbaeocystin + 2 S-adenosyl-L-methionine = 2 S-adenosyl-L-homocysteine + psilocybin + 2 H(+)
Mass and charge balanced.

The same reaction in each source database:
- KEGG: 2 S-Adenosyl-L-methionine + Norbaeocystin <=> 2 S-Adenosyl-L-homocysteine + Psilocybin
- MetaCyc: 2 S-adenosyl-L-methionine + norbaeocystin => 2 S-adenosyl-L-homocysteine + psilocybin + 2 H+
- Rhea: norbaeocystin + 2 S-adenosyl-L-methionine = psilocybin + 2 S-adenosyl-L-homocysteine + 2 H(+)
- ModelSEED: 2 S-Adenosyl-L-methionine + 4-hydoxytryptamine 4-phosphate = 2 S-Adenosyl-homocysteine + 2 H+ + Psilocybin

Names: S-adenosyl-L-methionine:norbaeocystin N,N-dimethyltransferase; S-adenosyl-L-methionine:4-hydroxytryptamine-4-phosphate N,N-dimethyltransferase; psilocybin synthase
EC numbers: 2.1.1.345 (psilocybin synthase)
Source identifiers: KEGG R11934, MetaCyc RXN-19093, Rhea 55568, ModelSEED rxn43621
MetaNetX MNXR170532
